Organism: Homo sapiens

Ligands in cell-cell communication lists:
- CD47 (Leukocyte surface antigen CD47): listed by CellPhoneDB v5, Cellinker (via LIANA), ConnectomeDB2025, ICELLNET (via LIANA), ICELLNET v2, LIANA consensus, LRdb, NicheNet v2, connectomeDB2020; ligand-receptor; plasma membrane ligand; PMID 15294972, 15383453
- IL10 (Interleukin-10): listed by LRdb, OmniPath ligrecextra, Ramilowski 2015, iTALK; putative; cytokine
- PTPRD (Receptor-type tyrosine-protein phosphatase delta): listed by Cellinker (via LIANA)

Receptor: SIRPG
Protein name: Signal-regulatory protein gamma